S-adenosyl-L-methionine biosynthesis in Sulfurovum sp. (strain NBC37-1)

Class: Amino-acid biosynthesis

Sub-pathway: S-adenosyl-L-methionine from L-methionine
Step 1 of 1: S-adenosylmethionine synthase, gene metK (SUN_2054), UniProt A6QBY6, EC 2.5.1.6
  L-methionine + ATP + H2O = S-adenosyl-L-methionine + phosphate + diphosphate [RHEA:21080]
  Cofactors: Mg(2+), K(+)
  Location: Cytoplasm
  Function: Catalyzes the formation of S-adenosylmethionine (AdoMet) from methionine and ATP. The overall synthetic reaction is composed of two sequential steps, AdoMet formation and the subsequent tripolyphosphate hydrolysis which occurs prior to release of AdoMet from the enzyme.
  Evidence for the pathway: by sequence model
